Camptothecin
Mus musculus, Comparative Toxicogenomics Database, MeSH D002166

Camptothecin results in increased expression of mRNA:
- Chek1, E2f1, Rrm2 (PMID 22403396)
- Bscl2, Srxn1 (PMID 22003191)

Camptothecin results in increased cleavage of protein:
- Casp3, Parp1 (PMID 18506790)

Camptothecin results in increased phosphorylation of protein:
- Chek1 (PMID 22403396)
- Rb1 (PMID 14647467)

Camptothecin results in increased expression of protein:
- H2ax (PMID 17875725)
- Rrm2 (PMID 22403396)

Camptothecin affects the localization of protein:
- Ccnd1 (PMID 14647467)

Camptothecin results in increased expression of protein modified form:
- Rps6 (PMID 29384525)

Interactions in context:
- BBC3 protein affects the susceptibility to Camptothecin (PMID 20477944)
- Camptothecin inhibits the reaction [[Azoxymethane co-treated with Dextran Sulfate] results in increased expression of BCL2 protein] (PMID 25449198)
- Camptothecin inhibits the reaction [[Azoxymethane co-treated with Dextran Sulfate] results in increased expression of BIRC5 protein] (PMID 25449198)
- Camptothecin inhibits the reaction [[Azoxymethane co-treated with Dextran Sulfate] results in increased expression of CFLAR protein] (PMID 25449198)
- 2-morpholin-4-yl-6-thianthren-1-yl-pyran-4-one inhibits the reaction [Camptothecin results in increased phosphorylation of CHEK1 protein] (PMID 22403396)
- 7-hydroxystaurosporine inhibits the reaction [Camptothecin results in increased expression of CHEK1 mRNA] (PMID 22403396)
- 7-hydroxystaurosporine inhibits the reaction [Camptothecin results in increased phosphorylation of CHEK1 protein] (PMID 22403396)
- Caffeine inhibits the reaction [Camptothecin results in increased expression of CHEK1 mRNA] (PMID 22403396)
- Caffeine inhibits the reaction [Camptothecin results in increased phosphorylation of CHEK1 protein] (PMID 22403396)
- 7-hydroxystaurosporine inhibits the reaction [Camptothecin results in increased expression of E2F1 mRNA] (PMID 22403396)
- Caffeine inhibits the reaction [Camptothecin results in increased expression of E2F1 mRNA] (PMID 22403396)
- E2F1 protein promotes the reaction [Camptothecin results in increased expression of RRM2 protein] (PMID 22403396)
- Camptothecin inhibits the reaction [Vitamin A results in increased expression of HOXA1] (PMID 26820057)
- [Camptothecin co-treated with Azoxymethane co-treated with Dextran Sulfate] results in increased cleavage of PARP1 protein (PMID 25449198)
- [veliparib results in decreased activity of PARP1 protein] which results in increased susceptibility to Camptothecin (PMID 22158865)
- RB1 protein affects the susceptibility to Camptothecin (PMID 15064736)
- Camptothecin inhibits the reaction [[Azoxymethane co-treated with Dextran Sulfate] affects the localization of and results in increased phosphorylation of RELA protein] (PMID 25449198)
- 2-morpholin-4-yl-6-thianthren-1-yl-pyran-4-one inhibits the reaction [Camptothecin results in increased expression of RRM2 protein] (PMID 22403396)
- 7-hydroxystaurosporine inhibits the reaction [Camptothecin results in increased expression of RRM2 mRNA] (PMID 22403396)
- 7-hydroxystaurosporine inhibits the reaction [Camptothecin results in increased expression of RRM2 protein] (PMID 22403396)
- Caffeine inhibits the reaction [Camptothecin results in increased expression of RRM2 mRNA] (PMID 22403396)
- Caffeine inhibits the reaction [Camptothecin results in increased expression of RRM2 protein] (PMID 22403396)
- TRP53 protein affects the susceptibility to Camptothecin (PMID 20477944)
- Camptothecin inhibits the reaction [[Azoxymethane co-treated with Dextran Sulfate] results in increased expression of XIAP protein] (PMID 25449198)

Effects on cell and tissue processes:
- Camptothecin results in increased apoptotic DNA fragmentation, in Cell Line, Tumor (PMID 9921918)
- Camptothecin results in increased apoptotic process, in Cell Line, Tumor (PMID 9921918)
- Camptothecin results in increased apoptotic process, in Hippocampus, Cell Line (PMID 31299294)
- Pentoxifylline promotes the reaction [Camptothecin results in increased apoptotic process], in Cell Line, Tumor (PMID 9921918)
- Camptothecin results in increased cell death, in Peritoneum, Macrophages (PMID 26620693)
- Camptothecin results in increased negative regulation of G2/M transition of mitotic cell cycle, in Spermatocytes, Cell Line (PMID 30196065)
- BBC3 protein affects the reaction [Camptothecin affects positive regulation of apoptotic process], in Brain, Neurons, Cells, Cultured (PMID 20477944)
- Camptothecin affects positive regulation of apoptotic process, in Brain, Neurons, Cells, Cultured (PMID 20477944)
- TRP53 protein affects the reaction [Camptothecin affects positive regulation of apoptotic process], in Brain, Neurons, Cells, Cultured (PMID 20477944)
- Camptothecin results in increased positive regulation of mitochondrial membrane permeability, in Spermatocytes, Cell Line (PMID 30196065)
- Camptothecin inhibits the reaction [Vitamin A results in increased positive regulation of retinoic acid receptor signaling pathway], in Embryo, Mammalian, Fibroblasts, Cell Line (PMID 26820057)
